DMSP-CoA (cpd22698) in ModelSEED biochemistry

formula C26H41N7O17P3S2, charge -3, mass 883.0; SMILES C[S+](C)CCC(=O)SCCNC(=O)CCNC(=O)[C@H](O)C(C)(C)COP(=O)([O-])OP(=O)([O-])OC[C@H]1O[C@@H](n2cnc3c(N)ncnc32)[C@H](O)[C@@H]1OP(=O)([O-])[O-]; InChIKey MVWHJSIFNIUPBH-ZMHDXICWSA-K

Synonyms: dimethylsulfoniopropanoyl-CoA; dimethylsulfoniopropioyl-CoA

MetaCyc CPD-10473

Formed in:
- H+ + DMSP + ACYL-COA <=> DMSP-CoA + Carboxylates (rxn44351)
Consumed in:
- H2O + DMSP-CoA => CoA + H+ + DMSP (rxn25822, EC 4.4.1.-)
- 2 H2O + DMSP-CoA => CoA + 2 H+ + Methyl sulfide + Hydracrylic acid (rxn25823)